1D-myo-inositol (1,2) biphosphate (cpd24656) in ModelSEED biochemistry

formula C6H10O12P2, charge -4, mass 340.0; SMILES O=P([O-])([O-])O[C@@H]1[C@H](O)[C@@H](O)[C@H](O)[C@@H](O)[C@@H]1OP(=O)([O-])[O-]; InChIKey MCKAJXMRULSUKI-FTYOSCRSSA-J

Synonyms: 1D-myo-inositol (1,2) bisphosphate; D-myo-inositol (1,2) biphosphate; D-myo-inositol (1,2) bisphosphate; I(1,2)P2; Ins(1,2)P2

MetaCyc CPD-6747

Formed in:
- H2O + 1D-myo-inositol (1,2,6) trisphosphate <=> Phosphate + 1D-myo-inositol (1,2) biphosphate (rxn24269)
- H2O + 1D-myo-inositol (1,2,3) trisphosphate <=> Phosphate + 1D-myo-inositol (1,2) biphosphate (rxn24274)
Consumed in:
- H2O + 1D-myo-inositol (1,2) biphosphate => Phosphate + 1D-myo-inositol (2) monophosphate (rxn24270)
- H2O + 1D-myo-inositol (1,2) biphosphate => Phosphate + Inositol 1-phosphate (rxn24275)